MNXR134287: Hydroxylation of Androst-4-Ene-3, 17-Dione

Reaction: H(+) + androst-4-ene-3,17-dione + O2 + NADPH = NADP(+) + 19-hydroxyandrost-4-ene-3,17-dione + H2O
Mass and charge balanced.
Compounds:
- H(+) (MNXM1; mnx:PROTON), H, charge 1, SMILES [H+]
- androst-4-ene-3,17-dione (MNXM730402; chebi:16422), C19H26O2, charge 0, SMILES C[C@]12CCC(=O)C=C1CC[C@@H]1[C@@H]2CC[C@]2(C)C(=O)CC[C@@H]12
- O2 (MNXM735438; chebi:15379), O2, charge 0, SMILES O=O
- NADPH (MNXM738702; chebi:57783), C21H26N7O17P3, charge -4, SMILES NC(=O)C1=CN([C@@H]2O[C@H](COP(=O)([O-])OP(=O)([O-])OC[C@H]3O[C@@H](N4C=NC5=C4N=CN=C5N)[C@H](OP(=O)([O-])[O-])[C@@H]3O)[C@@H](O)[C@H]2O)C=CC1
- NADP(+) (MNXM5; chebi:58349), C21H25N7O17P3, charge -3, SMILES NC(=O)C1=CC=C[N+]([C@@H]2O[C@H](COP(=O)([O-])OP(=O)([O-])OC[C@H]3O[C@@H](N4C=NC5=C4N=CN=C5N)[C@H](OP(=O)([O-])[O-])[C@@H]3O)[C@@H](O)[C@H]2O)=C1
- 19-hydroxyandrost-4-ene-3,17-dione (MNXM90384; chebi:27576), C19H26O3, charge 0, SMILES C[C@]12CC[C@H]3[C@@H](CCC4=CC(=O)CC[C@@]43CO)[C@@H]1CCC2=O
- H2O (WATER; mnx:WATER), H2O, charge 0, SMILES [H]O[H]
EC numbers: 1.14.14.1 (unspecific monooxygenase)

The same reaction in each source database:
- BiGG AND19ONEc (Hydroxylation of Androst-4-Ene-3, 17-Dione): H2O H2O + Nicotinamide adenine dinucleotide phosphate + 19-Hydroxyandrost-4-Ene-3,17-Dione = H+ + Nicotinamide adenine dinucleotide phosphate - reduced + O2 O2 + Androst-4-ene-3,17-dione
- ModelSEED rxn01340: NADPH + O2 + H+ + Androstenedione = H2O + NADP + 19-Hydroxyandrostenedione
- VMH AND19ONEc: O2 + h + Nicotinamide adenine dinucleotide phosphate - reduced + androst-4-ene-3,17-dione => Water + Nicotinamide adenine dinucleotide phosphate + 19-Hydroxyandrost-4-Ene-3,17-Dione
